HTR1D-HTR1B complex

Organism: Homo sapiens

Subunits
5-hydroxytryptamine receptor 1B (HTR1B, UniProt P28222). This is one of the several different receptors for 5- hydroxytryptamine (serotonin), a biogenic hormone that functions as a neurotransmitter, a hormone, and a mitogen. The activity of this receptor is mediated by G proteins that inhibit adenylate cyclase activity
5-hydroxytryptamine receptor 1D (HTR1D, UniProt P28221). This is one of the several different receptors for 5- hydroxytryptamine (serotonin), a biogenic hormone that functions as a neurotransmitter, a hormone, and a mitogen. The activity of this receptor is mediated by G proteins that inhibit adenylate cyclase activity